# TEX12
Organism: Homo sapiens

Complexes listed under this subunit:
- TEX12 x2 [PDB; PDB:6hk8, PDB:6r2f, PDB:6hk9]